Participants:
- (2E,4Z,7E)-2-hydroxy-6-oxonona-2,4,7-trienedioate [(2E,4Z,7E)-2-hydroxy-6-oxonona-2,4,7-trienedioate(2−)]: CHEBI:61450; formula C9H6O6, charge -2; SMILES O=C([O-])/C=C/C(=O)/C=C\C=C(\O)C(=O)[O-]
- H2O [water]: CHEBI:15377; formula H2O, charge 0; SMILES O
- (2E)-2-hydroxypenta-2,4-dienoate: CHEBI:60886; formula C5H5O3, charge -1; SMILES C=C/C=C(/O)C(=O)[O-]
- fumarate [fumarate(2−)]: CHEBI:29806; formula C4H2O4, charge -2; SMILES O=C([O-])/C=C/C(=O)[O-]
- H(+) [hydron]: CHEBI:15378; formula H, charge 1; SMILES [H+]
Reaction SMILES (left to right): O=C([O-])/C=C/C(=O)/C=C\C=C(\O)C(=O)[O-].[H]O[H]>>[H]/C(C=C)=C(\O)C(=O)[O-].O=C([O-])/C=C/C(=O)[O-].[H+]
Status: approved, chemically balanced.

Literature: PMID:9603882

These participants make up RHEA:25046: (2E,4Z,7E)-2-hydroxy-6-oxonona-2,4,7-trienedioate + H2O = (2E)-2-hydroxypenta-2,4-dienoate + fumarate + H(+)
Cross-references: EcoCyc RXN-12070; MetaCyc RXN-12070; KEGG R06789
